Alkanesulfonate degradation in Klebsiella oxytoca

Class: Organosulfur degradation

Member: (2S)-3-sulfopropanediol dehydratase, gene hpfG, UniProt A0A318FL05, EC 4.2.1.177
  (2S)-3-sulfopropanediol => 3-oxopropane-1-sulfonate + H2O [RHEA:68600] PMID:32571930
  Evidence for the pathway: curator inference (PMID:32571930)
Member: (2S)-3-sulfopropanediol dehydratase activating enzyme, gene hpfH, UniProt A0A318FEA4, EC 1.97.1.-
  glycyl-[protein] + reduced [flavodoxin] + S-adenosyl-L-methionine => glycin-2-yl radical-[protein] + semiquinone [flavodoxin] + 5'-deoxyadenosine + L-methionine + H(+) [RHEA:61976] PMID:32571930
  Cofactors: [4Fe-4S] cluster
  Function: Involved in the degradation of the organosulfur compound 2(S)-dihydroxypropanesulfonate (DHPS) (PubMed:32571930). Catalyzes activation of the (2S)-3-sulfopropanediol dehydratase HpfG under anaerobic conditions by generation of an organic free radical on a glycine residue (PubMed:32571930).
  Evidence for the pathway: curator inference (PMID:32571930)
